A KEGG ortholog group

[Reactions catalysed]
  L-Phenylalanine + Oxygen <=> 2-Phenylacetamide + CO2 + H2O (R00690)

[Pathways]
  Phenylalanine metabolism (map00360)
  Metabolic pathways (map01100)

[Functional classification]
  Enzymes > 1. Oxidoreductases > 1.13  Acting on single donors with incorporation of molecular oxygen (oxygenases) > 1.13.12  With incorporation of one atom of oxygen (internal monooxygenases or internal mixed-function oxidases) > 1.13.12.9  this ortholog

The ortholog described above: phenylalanine 2-monooxygenase
KEGG ortholog K21795
Symbol: pao
EC: 1.13.12.9

[Cross-references]
  GO: 0050172

[References]
  Koyama H. Purification and characterization of a novel L-phenylalanine oxidase (Deaminating and decarboxylating) from Pseudomonas sp. P-501. J Biochem 92:1235-40 (1982) PMID:7174643
